EC 6.5.1.4: RNA 3'-terminal-phosphate cyclase (ATP) (BRENDA) (part 2 of 2)
Reaction: ATP + [RNA]-3'-(3'-phospho-ribonucleoside) = AMP + diphosphate + [RNA]-3'-(2',3'-cyclophospho)-ribonucleoside

Protein in Schizosaccharomyces pombe: fission yeast [Filipowicz 1998]
Substrates and products in Schizosaccharomyces pombe: ATP + RNA 3'-terminal-phosphate -> AMP + diphosphate + RNA terminal-2',3'-cyclic-phosphate [Filipowicz 1998]
Cloning in Schizosaccharomyces pombe: expressed sequence tags encoding cyclase like protein identified [Filipowicz 1998]
Names used in Schizosaccharomyces pombe: RNA 3'-terminal phosphate cyclase [Filipowicz 1998]

Protein in Xenopus sp.: studied in [Filipowicz 1998]
Substrates and products in Xenopus sp.: ATP + RNA 3'-terminal-phosphate -> AMP + diphosphate + RNA terminal-2',3'-cyclic-phosphate [Filipowicz 1998]
Localisation in Xenopus sp.: nucleus [Filipowicz 1998]
Names used in Xenopus sp.: RNA 3'-terminal phosphate cyclase [Filipowicz 1998]

Protein in Myxococcus xanthus: studied in [Maughan 2015]
Natural substrates and products in Myxococcus xanthus: ATP + [RNA]-3'-(3'-phospho-ribonucleoside) -> AMP + diphosphate + [RNA]-3'-(2',3'-cyclophospho)-ribonucleoside [Maughan 2015]
Names used in Myxococcus xanthus: RNA-3'-phosphate cyclase [Maughan 2015]; RtcA [Maughan 2015]

Protein in Pyrococcus horikoshii DSM 12428: rtcA (O59198) [Desai 2014]
Substrates and products in Pyrococcus horikoshii DSM 12428: the enzyme recognizes substrate RNA by ensuring that the terminal 3'-phosphate makes a large contribution to RNA binding [Desai 2014]

Protein in no activity in Bacillus subtilis / no activity in Haemophilus influenzae / no activity in Helicobacter pylori / no activity in Mycoplasma genitalium / no activity in Synechocystis sp.: studied in [Filipowicz 1998]

References:
[Filipowicz 1998] Filipowicz, W.; Billy, E.; Drabikowski, K.; Genschik, P. Cyclases of the 3'-terminal phosphate in RNA: a new family of RNA processing enzymes conserved in Eucarya, Bacteria and Archaea (1998), Acta Biochim. Pol., 45, 895-906.
[Desai 2014] Desai, K.K.; Bingman, C.A.; Cheng, C.L.; Phillips, G.N. Jr.; Raines, R.T. Structure of RNA 3'-phosphate cyclase bound to substrate RNA (2014), RNA, 20, 1560-1566.
[Maughan 2015] Maughan, W.P.; Shuman, S. Characterization of 3-phosphate RNA ligase paralogs RtcB1, RtcB2, and RtcB3 from Myxococcus xanthus highlights DNA and RNA 5-phosphate capping activity of RtcB3 (2015), J. Bacteriol., 197, 3616-3624 .